glutathione biosynthesis
Organism: Saccharomyces cerevisiae S288C
Type: Gene Ontology causal activity model

Activities in causal order:
1. glutamate-cysteine ligase activity, enabled by GSH1 [GO_REF:0000123]
   L-glutamate(1-) + ATP + L-cysteine zwitterion => hydron + phosphate + ADP + L-gamma-glutamyl-L-cysteine [GO_REF:0000123]
   occurs in: cytosol [GO_REF:0000123]
   part of: glutathione biosynthetic process [GO_REF:0000123]
   provides input for step 2 (GSH2 glutathione synthase activity) [GO_REF:0000123]

2. glutathione synthase activity, enabled by GSH2 [GO_REF:0000123]
   ATP + glycine zwitterion + L-gamma-glutamyl-L-cysteine => hydron + phosphate + ADP + glutathione [GO_REF:0000123]
   occurs in: cytosol [GO_REF:0000123]
   part of: glutathione biosynthetic process [GO_REF:0000123]

Gene products: GSH1, GSH2